MNXR130379: 3alpha-hydroxysteroid 3-dehydrogenase (Si-specific)

Reaction: NADH + 1-Ketoacenaphthalene + H(+) = 1-Acenaphthalenol + NAD(+)
Mass and charge balanced.
Compounds:
- NADH (MNXM10; chebi:57945), C21H27N7O14P2, charge -2, SMILES NC(=O)C1=CN([C@@H]2O[C@H](COP(=O)([O-])OP(=O)([O-])OC[C@H]3O[C@@H](N4C=NC5=C4N=CN=C5N)[C@H](O)[C@@H]3O)[C@@H](O)[C@H]2O)C=CC1
- 1-Ketoacenaphthalene (MNXM164028; envipathM:32de3cf4-e3e6-4168-956e-32fa5ddb0ce1/compound/6705bde4-53b4-4521-8011-100b18ebbcd7), C12H8O, charge 0, SMILES O=C1CC2=C3C(=CC=C2)C=CC=C13
- H(+) (MNXM1; mnx:PROTON), H, charge 1, SMILES [H+]
- 1-Acenaphthalenol (MNXM163727; envipathM:32de3cf4-e3e6-4168-956e-32fa5ddb0ce1/compound/289c71db-80e0-4143-af5d-9895a0ef9635), C12H10O, charge 0, SMILES OC1CC2=C3C(=CC=C2)C=CC=C31
- NAD(+) (MNXM8; chebi:57540), C21H26N7O14P2, charge -1, SMILES NC(=O)C1=CC=C[N+]([C@@H]2O[C@H](COP(=O)([O-])OP(=O)([O-])OC[C@H]3O[C@@H](N4C=NC5=C4N=CN=C5N)[C@H](O)[C@@H]3O)[C@@H](O)[C@H]2O)=C1
EC numbers: 1.1.1.50 (3alpha-hydroxysteroid 3-dehydrogenase (Si-specific))

The same reaction in each source database:
- SABIO-RK 11282: NAD+ + Acenaphthen-1-ol = NADH + H+ + 1-Acenaphthenone
